Organism: Acetobacter pasteurianus IFO 3283-01
Source: RegPrecise 3
Regulator type: RNA regulatory element
Size: 4 genes in 1 operons
Method: comparative genomics reconstruction; positions are relative to the first gene's start codon

Regulated operons:
- ribD-ribE-ribBA-ribH. Element: GTGATGTTCTCAGGG... at -247 (score 120.4). Genes: ribD (APA01_18580): Diaminohydroxyphosphoribosylaminopyrimidine deaminase (EC 3.5.4.26) / 5-amino-6-(5-phosphoribosylamino)uracil reductase (EC 1.1.1.193); ribE (APA01_18570): Riboflavin synthase alpha chain (EC 2.5.1.9); ribBA (APA01_18560): 3,4-dihydroxy-2-butanone 4-phosphate synthase / GTP cyclohydrolase II; ribH (APA01_18550): 6,7-dimethyl-8-ribityllumazine synthase (EC 2.5.1.9).

Regulon: FMN regulon
Biological process: Riboflavin biosynthesis
Effector: Flavin mononucleotide
Regulator family: RF00050
Regulog: FMN - Rhodospirillales
